# comn regulon

Organism: Bacillus subtilis 168
Source: SubtiWiki

Targets (3):
- comEC (BSU_25570), DNA channel: unknown
- comEA (BSU_25590), membrane DNA receptor: unknown
- comEB (BSU_25580), dCMP deaminase: unknown

Regulator gene: post-transcriptional regulator
